Organism: Homo sapiens

Regulation collected from pathway and interaction resources:
NR1I2 (Nuclear receptor subfamily 1 group I member 2) induces transcription of [this gene product] [HTRI, HTRIdb, DoRothEA confidence D; PMID 19129222]
hsa-miR-16 targets the mRNA of [this gene product] [miRecords; PMID 18362358]

Intercellular roles and location: extracellular, intracellular, ligand, secreted

Target: CSHL1
Identifier: Q14406
Protein name: Chorionic somatomammotropin hormone-like 1